A drug

## Properties
  Formula: C23H34O2
  Exact mass: 342.2559
  Mol weight: 342.51

## Efficacy
  Anti-acne, Supplement (vitamin A), Retinoic acid receptor (RAR) agonist

## Targets
  NR1B (RAR)

## Metabolism
  Enzyme: CYP2C8

## Class
  Vitamin and mineral
  DG01604  Retinol derivative
  Metabolizing enzyme substrate
  DG02918  CYP2C8 substrate

Name of this drug: Retinol propionate
KEGG drug D08477
Also called: Microvit a dlc [veterinary] (TN)

## Classification
  Anatomical Therapeutic Chemical (ATC) classification > A ALIMENTARY TRACT AND METABOLISM > A11 VITAMINS > A11C VITAMIN A AND D, INCL. COMBINATIONS OF THE TWO > A11CA Vitamin A, plain > A11CA01 Retinol (vit A)
  Anatomical Therapeutic Chemical (ATC) classification > D DERMATOLOGICALS > D10 ANTI-ACNE PREPARATIONS > D10A ANTI-ACNE PREPARATIONS FOR TOPICAL USE > D10AD Retinoids for topical use in acne > D10AD02 Retinol
  Anatomical Therapeutic Chemical (ATC) classification > R RESPIRATORY SYSTEM > R01 NASAL PREPARATIONS > R01A DECONGESTANTS AND OTHER NASAL PREPARATIONS FOR TOPICAL USE > R01AX Other nasal preparations > R01AX02 Retinol
  Anatomical Therapeutic Chemical (ATC) classification > S SENSORY ORGANS > S01 OPHTHALMOLOGICALS > S01X OTHER OPHTHALMOLOGICALS > S01XA Other ophthalmologicals > S01XA02 Retinol
  Drug groups > Vitamin and mineral > DG01604  Retinol derivative > DG00123  Retinol (vit A)
  Drug groups > Metabolizing enzyme substrate > DG02918  CYP2C8 substrate > DG00123  Retinol (vit A)
  Target-based classification of drugs > Nuclear receptors > Thyroid hormone like receptors > Retinoic acid receptor (RAR) > NR1B (RAR)
  Drug metabolizing enzymes and transporters [br08309.html] > Drug metabolizing enzymes

## Comment
  ATC code: A11CA01 D10AD02 R01AX02 S01XA02
  Chemical structure group: DG00123
  Product (DG00123): D06543<JP> D00164<JP/US>

## Cross-references
  CAS: 7069-42-3
  PubChem: 96025163
  LigandBox: D08477
  J-GLOBAL: J227.364K
